Skeletal myofibril assembly enabled by fkrp Drer
Organism: Danio rerio
Type: Gene Ontology causal activity model
Gene products: fkrp

Activities:
1. activity of fkrp [PMID 34012031]
   is causally upstream of or within skeletal myofibril assembly [PMID 34012031]

2. activity of fkrp [PMID 34012031]
   is causally upstream of or within regulation of skeletal muscle fiber development [PMID 34012031]

3. activity of fkrp [PMID 34012031]
   is causally upstream of or within muscle attachment [PMID 34012031]
Other statements:
- fkrp
- molecular_function
- muscle attachment
- regulation of skeletal muscle fiber development
- skeletal myofibril assembly